Pathway figure: TNFA signaling pathways to IKK activation
Paper: Two Coordinated Mechanisms Underlie Tumor Necrosis Factor Alpha-Induced Immediate and Delayed IκB Kinase Activation. Ken Blackwell, et al. Mol Cell Biol. 2013 May;33(10):1901-1915. PMC3647962, F13
Candidate Homo sapiens genes, from OCR of the figure and alias matching: TRADD, TH, TAB2, TRAF2

Caption: TNF-α signaling pathways to IKK activation. (A) Signaling pathways to full IKK activation. Upon ligation, TNFR1 recruits TRADD, RIP1, TRAF2, and cIAP1/2. TRAF2 and cIAP1/2 then, in conjunction with UbcH5, catalyze linearly linked (M1-pUb) and K63-linked (K63-pUb) polyubiquitination of RIP1, as well as autoubiquitination of themselves (not shown for cIAPs). K63-pUb recruits the TAK1-TAB1-TAB2 complex, and M1-pUb recruits the IKKα-IKKβ-NEMO complex, leading to TAK1 activation and TAK1-mediated activation of the early phase of IKK. Thereafter, K63-pUb recruits the HOIL-1L–HOIP complex, which in turn catalyzes linear ubiquitination of NEMO, leading to more IKK recruitment and full activation of IKK. Although the early phase of IKK activation is sufficient for induction of some NF-κB target genes (e.g., IκBα and IP-10 genes), full activation of IKK is essential for the efficient expression of other genes (e.g., RANTES and IL-6 genes) that require strong and prolonged NF-κB activation. (B) RIP1-independent pathway to delayed IKK activation. In embryonic hepatocytes, RIP1 protein is not detectable, due most likely to posttranslational degradation. As a result, upon TNFR1 ligation, receptor-recruited TRAF2 and cIAP1/2 undergo increased autoubiquitination through K63 (K63-pUb) and K48 linkages. This K63-pUb can mediate the recruitment of the TAK1-TAB1-TAB2 and HOIP–HOIL-1 complexes but not the IKK complex. Consequently, the early phase of IKK activation is impaired. However, the HOIL-1L–HOIP complex (and possibly also TRAF2-K63-pUb) is still able to recruit the IKK complex with delayed kinetics compared to that of M1-pUb. This triggers HOIP–HOIL-1-mediated linear ubiquitination of NEMO and the subsequent recruitment of more IKK, resulting in the activation of the delayed phase of IKK. Such delayed IKK activation is sufficient for induction of some NF-κB target genes (e.g., IκBα and IP-10 genes).
